MNXR159720: S-adenosyl-L-methionine:2-methyl-6-solanyl-1,4-benzoquinol C3 methyltransferase

Reaction: 2-Methyl-6-solanyl-1,4-benzoquinol (MNXM1091711) + S-adenosyl-L-methionine (MNXM1363767) = S-adenosyl-L-homocysteine (MNXM1102167) + Plastoquinol (MNXM145595)
Not balanced or not checked.

The same reaction in each source database:
- BiGG MSBENZMT (S-adenosyl-L-methionine:2-methyl-6-solanyl-1,4-benzoquinol C3 methyltransferase): S-Adenosyl-L-homocysteine + H+ + Plastoquinol = S-Adenosyl-L-methionine + 2-Methyl-6-solanyl-1,4-benzoquinol
- BiGG MSBENZMT_h (S-adenosyl-L-methionine:2-methyl-6-solanyl-1,4-benzoquinol C3-methyltransferase): S-Adenosyl-L-homocysteine + H+ + Plastoquinol = S-Adenosyl-L-methionine + 2-Methyl-6-solanyl-1,4-benzoquinol
